Data on one enzyme class from the literature (BRENDA) (part 13 of 19)
Reaction: specific for a P1 residue that is hydrophobic, and P1' variable, but often Pro

IC50 (continued):
- 0.0000009 mM for lopinavir (mutant enzyme L10I/L63P/A71V/G73S/I84V/L90M, in 0.1 M sodium acetate, 1 M sodium chloride, 1 mM EDTA, 1 mM dithiothreitol, 2% (v/v) DMSO, and 1 mg/ml bovine serum albumin, at pH 4.7 and 22°C); Human immunodeficiency virus 1 [Ali 2010]
- 0.00000093 mM for (5S)-N-[(1S,2R)-3-[(6-benzothiazolylsulfonyl)(2-methylpropyl)-amino]-2-hydroxy-1-(phenylmethyl)propyl]-3-(3-nitrophenyl)-2-oxooxazolidine-5-carboxamide (mutant enzyme L10I/L63P/A71V/G73S/I84V/L90M, in 0.1 M sodium acetate, 1 M sodium chloride, 1 mM EDTA, 1 mM dithiothreitol, 2% (v/v) DMSO, and 1 mg/ml bovine serum albumin, at pH 4.7 and 22°C); Human immunodeficiency virus 1 [Ali 2010]
- 0.000001 mM for (2S,2'S)-N,N'-[(6S,7R,8R,9S)-7,8-dihydroxytetradecane-6,9-diyl]bis(2-[[(2S)-3-(tert-butylsulfonyl)-2-(naphthalen-1-ylmethyl)propanoyl]amino]-3-methylbutanamide); Human immunodeficiency virus 1 [da Cunha 2009]
- 0.0000012 mM for (R)-N1-((2S,3R)-4-((3S,4aS,8aS)-3-(tert-butylcarbamoyl)octahydroisoquinolin-2(1H)-yl)-3-hydroxy-1-(4-phenylthiophen-2-yl)butan-2-yl)-2-(quinoline-2-carboxamido)succinamide; Human immunodeficiency virus 1 [Bonini 2010]
- 0.00000125 mM for ritonavir (wild-type); Human immunodeficiency virus 1 [Mosebi 2008]
- 0.0000013 mM for indinavir (IC50: 1.3 nM); Human immunodeficiency virus 1 [Tossi 2003]
- 0.0000013 mM for N-(1-{1-benzyl-3-[3-benzyl-1-(2-hydroxy-5-methyl-cyclopentyl)-2-oxo-pyrrolidin-3-yl]-2-hydroxy-propylcarbamoyl}-2-methyl-propyl)-isonicotinamide (IC50: 1.3 nM); Human immunodeficiency virus 1 [Vacca 1994]
- 0.0000013 mM for pyridin-3-ylmethyl [(5S,8S,9R,10R,11S,14S)-8,11-dibenzyl-9,10-dihydroxy-15-methyl-3,6,13-trioxo-5-(propan-2-yl)-1-(pyridin-3-yl)-2-oxa-4,7,12-triazahexadecan-14-yl]carbamate; Human immunodeficiency virus 1 [da Cunha 2009]
- 0.0000014 mM for (3R,6S,9S,10R,11R,12S,15S,18R)-3,9,12,18-tetrabenzyl-10,11-dihydroxy-4,7,14,17-tetraoxo-6,15-di(propan-2-yl)-5,8,13,16-tetraazaicosane-1,20-dioic acid; Human immunodeficiency virus 1 [da Cunha 2009]
- 0.0000017 mM for 2,5-bis[[(2S)-2-[[(2S)-3-(tert-butylsulfonyl)-2-(naphthalen-1-ylmethyl)propanoyl]amino]-2-cyclohexylacetyl]amino]-1,2,5,6-tetradeoxy-1,6-diphenyl-L-iditol; Human immunodeficiency virus 1 [da Cunha 2009]
- 0.00000184 mM for (5S)-3-(3-aminophenyl)-N-[(1S,2R)-3-[(6-benzothiazolylsulfonyl)-(2-methylpropyl)amino]-2-hydroxy-1-(phenylmethyl)propyl]-2-oxooxazolidine-5-carboxamide (mutant enzyme L10I/L63P/A71V/G73S/I84V/L90M, in 0.1 M sodium acetate, 1 M sodium chloride, 1 mM EDTA, 1 mM dithiothreitol, 2% (v/v) DMSO, and 1 mg/ml bovine serum albumin, at pH 4.7 and 22°C); Human immunodeficiency virus 1 [Ali 2010]
- 0.00000187 mM for (5S)-N-[(1S,2R)-3-[(6-benzothiazolylsulfonyl)(2-methylpropyl)-amino]-2-hydroxy-1-((phenylmethyl)propyl)aminocarbonyl]-2-oxo-((3-oxazolidinyl)phenyl)carbamic acid methyl ester (mutant enzyme L10I/L63P/A71V/G73S/I84V/L90M, in 0.1 M sodium acetate, 1 M sodium chloride, 1 mM EDTA, 1 mM dithiothreitol, 2% (v/v) DMSO, and 1 mg/ml bovine serum albumin, at pH 4.7 and 22°C); Human immunodeficiency virus 1 [Ali 2010]
- 0.0000019 mM for nelfinavir; Human immunodeficiency virus 1 [Bonini 2010]
- 0.0000019 mM for nelfinavir (IC50: 1.9 nM); Human immunodeficiency virus 1 [Tossi 2003]
- 0.000002 mM for benzyl [(5S,8S,9R,10R,11S,14S)-8,11-dibenzyl-9,10-dihydroxy-15-methyl-3,6,13-trioxo-1-phenyl-5-(propan-2-yl)-2-oxa-4,7,12-triazahexadecan-14-yl]carbamate; Human immunodeficiency virus 1 [da Cunha 2009]
- 0.0000022 mM for (2S,2'S)-N,N'-[(2R,3R)-2,3-dihydroxybutane-1,4-diyl]bis(2-[[(2S)-3-(tert-butylsulfonyl)-2-(naphthalen-1-ylmethyl)propanoyl]amino]-3-methylbutanamide); Human immunodeficiency virus 1 [da Cunha 2009]
- 0.0000023 mM for [1-Benzyl-4-(2,2-dioxo-2lambda6-isothiochroman-4-ylcarbamoyl)-2-hydroxy-7-phenyl-hept-6-enyl]-carbamic acid tert-butyl ester (IC50: 2.3 nM); Human immunodeficiency virus 1 [Vacca 1994]
- 0.00000234 mM for nelfinavir (wild-type); Human immunodeficiency virus 1 [Mosebi 2008]
- 0.0000024 mM for morpholine-4-carboxylic acid (1-{1-benzyl-3-[3-benzyl-1-(2-hydroxy-5-methyl-cyclopentyl)-2-oxo-pyrrolidin-3-yl]-2-hydroxy-propylcarbamoyl}-2-methyl-propyl)-amide (IC50: 2.4 nM); Human immunodeficiency virus 1 [Vacca 1994]
- 0.00000283 mM for (5S)-3-[3-(acetylamino)phenyl]-N-[(1S,2R)-3-[(6-benzothiazolylsulfonyl)(2-methylpropyl)amino]-2-hydroxy-1-(phenylmethyl)-propyl]-2-oxooxazolidine-5-carboxamide (mutant enzyme L10I/L63P/A71V/G73S/I84V/L90M, in 0.1 M sodium acetate, 1 M sodium chloride, 1 mM EDTA, 1 mM dithiothreitol, 2% (v/v) DMSO, and 1 mg/ml bovine serum albumin, at pH 4.7 and 22°C); Human immunodeficiency virus 1 [Ali 2010]
- 0.00000287 mM for nelfinavir (mutant V82A); Human immunodeficiency virus 1 [Mosebi 2008]
- 0.0000029 mM for (2S,2'S)-N,N'-[(2S,3R,4R,5S)-3,4-dihydroxy-1,6-bis(4-hydroxyphenyl)hexane-2,5-diyl]bis(2-[[(2S)-3-(tert-butylsulfonyl)-2-(naphthalen-1-ylmethyl)propanoyl]amino]-3-methylbutanamide); Human immunodeficiency virus 1 [da Cunha 2009]
- 0.0000029 mM for (3S,4aS,8aS)-N-tert-butyl-2-((2R,3S)-2-hydroxy-3-(3-hydroxy-2-methylbenzamido)-4-(thiophen-2-yl)butyl)decahydroisoquinoline-3-carboxamide (wild-type protein, with 1 nM: 34% residual activity of wild-type protein, 97% residual activity of V32I mutant protein and 60% residual activity of V82A mutant protein, with 10 nM: 5% residual activity of wild-type protein and 32% residual activity of V32I mutant protein); Human immunodeficiency virus 1 [Bonini 2010]
- 0.000003 mM for Kyn-(D-alpha-(2-thienyl)glycine)-Phe-PSI(S,R,S)[OH]-Phe-2,6-dimethylphenoxyacetyl (IC50: 3 nM); Human immunodeficiency virus 1 [Tossi 2003]
- 0.000003 mM for Kyn-Val-Phe-PSI(S,R,S)[OH]-Phe-2,6-dimethylphenoxyacetyl (IC50: 3 nM); Human immunodeficiency virus 1 [Tossi 2003]
- 0.000003 mM for Kyn-Val-Phe-PSI(S,S,S)[OH]-Phe-2,6-dimethylphenoxyacetyl (IC50: 3 nM); Human immunodeficiency virus 1 [Tossi 2003]
- 0.000003 mM for ritonavir (IC50: 3 nM); Human immunodeficiency virus 1 [Tossi 2003]
- 0.00000302 mM for indinavir (wild-type); Human immunodeficiency virus 1 [Mosebi 2008]
- 0.0000032 mM for (2S,2'S)-N,N'-[(2S,3R,4R,5S)-3,4-dihydroxy-1,6-diphenylhexane-2,5-diyl]bis(2-[[(2S)-2-benzyl-3-(tert-butylsulfonyl)propanoyl]amino]-3-methylbutanamide); Human immunodeficiency virus 1 [da Cunha 2009]
- 0.0000035 mM for 3-(2,5-diethoxyphenylthio)-5,6-dihydro-4-hydroxy-6-((naphthalen-1-yloxy)methyl)-6-phenylpyran-2-one (in 0.1 M MES, 0.2 M NaCl, 5 mM EDTA, pH 5.5, temperature not specified in the publication); Human immunodeficiency virus 1 [He 2011]
- 0.0000036 mM for 3-[(2-tert-butylphenyl)sulfanyl]-4-hydroxy-6-phenyl-6-(2-phenylethyl)-5,6-dihydro-2H-pyran-2-one; Human immunodeficiency virus 1 [Deeb 2010]
- 0.000004 mM for (2S,2'S)-N,N'-[(2S,3R,4R,5S)-3,4-dihydroxy-1,6-diphenylhexane-2,5-diyl]bis(2-[[3-(tert-butylsulfonyl)propanoyl]amino]-3-methylbutanamide); Human immunodeficiency virus 1 [da Cunha 2009]
- 0.000004 mM for (2S,2'S)-N,N'-[(2S,3R,4R,5S)-3,4-dihydroxy-1,6-diphenylhexane-2,5-diyl]bis(3-methyl-2-[[3-(pyridin-4-ylsulfonyl)propanoyl]amino]butanamide); Human immunodeficiency virus 1 [da Cunha 2009]
- 0.000004 mM for Kyn-Thr-Phe-PSI(S,R,S)[OH]-Phe-2,6-dimethylphenoxyacetyl (IC50: 4 nM); Human immunodeficiency virus 1 [Tossi 2003]
- 0.000004 mM for Kyn-Val-Phe-PSI(S,R,S)[OH]-Phe-Val-Kyn (IC50: 4 nM); Human immunodeficiency virus 1 [Tossi 2003]
- 0.0000045 mM for (3aS,4S,7aR)-hexahydro-4H-furo[2,3-b]pyran-4-yl {(2S,3R)-3-hydroxy-4-[{[4-(hydroxymethyl)phenyl]sulfonyl}(2-methylpropyl)amino]-1-phenylbutan-2-yl}carbamate (pH and temperature not specified in the publication); Human immunodeficiency virus 1 [Ghosh 2011]
- 0.0000046 mM for pyridine-2-carboxylic acid (1-{1-benzyl-3-[3-benzyl-1-(2-hydroxy-5-methyl-cyclopentyl)-2-oxo-pyrrolidin-3-yl]-2-hydroxy-propylcarbamoyl}-2-methyl-propyl)-amide (IC50: 4.6 nM); Human immunodeficiency virus 1 [Vacca 1994]
- 0.000005 mM for 5-[4-hydroxy-6-oxo-2-phenyl-5-[(2-phenylethyl)sulfanyl]-3,6-dihydro-2H-pyran-2-yl]pentanoic acid; Human immunodeficiency virus 1 [Deeb 2010]
- 0.000006 mM for (3S,4aS,8aS)-N-tert-butyl-2-((2R,3S)-2-hydroxy-3-(3-hydroxy-2-methylbenzamido)-4-(4-phenylthiophen-2-yl)butyl)decahydroisoquinoline-3-carboxamide; Human immunodeficiency virus 1 [Bonini 2010]
- 0.0000062 mM for (6S)-4-hydroxy-3-[[5-methyl-2-(propan-2-yl)phenyl]sulfanyl]-6-phenyl-6-(2-phenylethyl)-5,6-dihydro-2H-pyran-2-one; Human immunodeficiency virus 1 [Deeb 2010]
- 0.00000626 mM for ritonavir (mutant V82A); Human immunodeficiency virus 1 [Mosebi 2008]
- 0.0000063 mM for KVS-1; Human immunodeficiency virus 1 [Torbeev 2009]
- 0.0000065 mM for (3aS,4S,7aR)-hexahydro-4H-furo[2,3-b]pyran-4-yl [(2S,3R)-4-{[(4-aminophenyl)sulfonyl](2-methylpropyl)amino}-3-hydroxy-1-phenylbutan-2-yl]carbamate (pH and temperature not specified in the publication); Human immunodeficiency virus 1 [Ghosh 2011]
- 0.000007 mM for 4-hydroxy-6-(3-methylphenyl)-3-[[2-(propan-2-yl)phenyl]sulfanyl]-2H-pyran-2-one; Human immunodeficiency virus 1 [Deeb 2010]
- 0.0000073 mM for (6R)-4-hydroxy-3-[[5-methyl-2-(propan-2-yl)phenyl]sulfanyl]-6-phenyl-6-(2-phenylethyl)-5,6-dihydro-2H-pyran-2-one; Human immunodeficiency virus 1 [Deeb 2010]
- 0.0000078 mM for L-704,486 (IC50: 7.8 nM); Human immunodeficiency virus 1 [Vacca 1994]
- 0.000008 mM for (3aR,7aR)-octahydro-1-benzofuran-4-yl [(2S,3R)-3-hydroxy-4-{[(4-methoxyphenyl)sulfonyl](2-methylpropyl)amino}-1-phenylbutan-2-yl]carbamate (pH and temperature not specified in the publication); Human immunodeficiency virus 1 [Ghosh 2011]
- 0.0000092 mM for 3-(2,5-diethoxyphenylthio)-5,6-dihydro-4-hydroxy-6-((naphthalen-2-yloxy)methyl)-6-phenylpyran-2-one (in 0.1 M MES, 0.2 M NaCl, 5 mM EDTA, pH 5.5, temperature not specified in the publication); Human immunodeficiency virus 1 [He 2011]
- 0.0000098 mM for 3-[(2-tert-butyl-5-methylphenyl)sulfanyl]-4-hydroxy-6-phenyl-6-(2-phenylethyl)-5,6-dihydro-2H-pyran-2-one; Human immunodeficiency virus 1 [Deeb 2010]
- 0.000012 mM for saquinavir (mutant V82F/I84V); Human immunodeficiency virus 1 [Mosebi 2008]
- 0.000014 mM for 4-hydroxy-6-phenyl-6-(2-phenylethyl)-3-[[2-(propan-2-yl)phenyl]sulfanyl]-5,6-dihydro-2H-pyran-2-one; Human immunodeficiency virus 1 [Deeb 2010]
- 0.000014 mM for {1-benzyl-3-[3-benzyl-1-(2,2-dioxo-2l6-isothiochroman-4-yl)-2-oxo-pyrrolidin-3-yl]-2-hydroxy-propyl}-carbamic acid tert-butyl ester (IC50: 14 nM); Human immunodeficiency virus 1 [Vacca 1994]
- 0.000015 mM for (2S,2'S)-N,N'-[(2S,3R,4R,5S)-3,4-dihydroxy-1,6-diphenylhexane-2,5-diyl]bis(3-methyl-2-[[methyl(pyridin-2-ylmethyl)carbamoyl]amino]butanamide); Human immunodeficiency virus 1 [da Cunha 2009]
- 0.000015 mM for (3S,4aS,8aS)-2-((2R,3S)-4-(benzo[b]thiophen-2-yl)-2-hydroxy-3-(3-hydroxy-2-methylbenzamido)butyl)-N-tert-butyldecahydroisoquinoline-3-carboxamide; Human immunodeficiency virus 1 [Bonini 2010]
- 0.0000154 mM for (4R)-4-([[(2S,3R)-4-[[(4-aminophenyl)sulfonyl](2-methylpropyl)amino]-3-hydroxy-1-phenylbutan-2-yl]carbamoyl]oxy)-N-(4-methoxyphenyl)-L-prolinamide (pH and temperature not specified in the publication); Human immunodeficiency virus 1 [Gao 2011]
- 0.000017 mM for 3-[(2-tert-butylphenyl)sulfanyl]-4-hydroxy-6-phenyl-2H-pyran-2-one; Human immunodeficiency virus 1 [Deeb 2010]
- 0.000017 mM for [1-Benzyl-3-[3-benzyl-1-(2-hydroxy-5-methyl-cyclopentyl)-2-oxo-pyrrolidin-3-yl]-2-hydroxy-propyl]-carbamic acid tert-butyl ester (IC50: 17 nM); Human immunodeficiency virus 1 [Vacca 1994]
- 0.0000178 mM for ATBI (natural ATBI); Human immunodeficiency virus 1 [Vathipadiekal 2010]
- 0.000018 mM for (2S,2'S)-N,N'-[(2S,3R,4R,5S)-1,6-bis(2,4-dimethoxyphenyl)-3,4-dihydroxyhexane-2,5-diyl]bis(2-[[(2S)-3-(tert-butylsulfonyl)-2-(naphthalen-1-ylmethyl)propanoyl]amino]-3-methylbutanamide); Human immunodeficiency virus 1 [da Cunha 2009]
- 0.000018 mM for 1-[2-Hydroxy-4-(2-hydroxy-indan-1-ylcarbamoyl)-5-phenyl-pentyl]-4-(naphthalen-2-yloxy)-pyrrolidine-2-carboxylic acid tert-butylamide (IC50: 18 nM); Human immunodeficiency virus 1 [Vacca 1994]
- 0.000018 mM for {1-[1-benzyl-3-(2-tert-butylcarbamoyl-piperidin-1-yl)-2-methoxy-propylcarbamoyl]-2-carbamoyl-ethyl}-carbamic acid benzyl ester (IC50: 18 nM); Human immunodeficiency virus 1 [Vacca 1994]
- 0.000019 mM for (3aR,4R,7aS)-hexahydro-4H-furo[2,3-b]pyran-4-yl [(2S,3R)-3-hydroxy-4-{[(4-methoxyphenyl)sulfonyl](2-methylpropyl)amino}-1-phenylbutan-2-yl]carbamate (pH and temperature not specified in the publication); Human immunodeficiency virus 1 [Ghosh 2011]
- 0.000021 mM for (R)-N1-((2S,3R)-4-((3S,4aS,8aS)-3-(tert-butylcarbamoyl)octahydroisoquinolin-2(1H)-yl)-3-hydroxy-1-(thiophen-2-yl)butan-2-yl)-2-(quinoline-2-carboxamido)succinamide; Human immunodeficiency virus 1 [Bonini 2010]
- 0.000022 mM for (2S,2'S)-N,N'-[(2S,3R,4R,5S)-3,4-dihydroxy-1,6-diphenylhexane-2,5-diyl]bis(2-[[(2S)-2-hydroxy-3-phenylpropanoyl]amino]-3-methylbutanamide); Human immunodeficiency virus 1 [da Cunha 2009]
- 0.000022 mM for 3-(2-ethylphenylthio)-5,6-dihydro-4-hydroxy-6-((naphthalen-2-yloxy)methyl)-6-phenylpyran-2-one (in 0.1 M MES, 0.2 M NaCl, 5 mM EDTA, pH 5.5, temperature not specified in the publication); Human immunodeficiency virus 1 [He 2011]
- 0.000024 mM for 3-(2,5-diethoxyphenylthio)-5,6-dihydro-4-hydroxy-6-phenyl-6-((phenylthio)methyl)pyran-2-one (in 0.1 M MES, 0.2 M NaCl, 5 mM EDTA, pH 5.5, temperature not specified in the publication); Human immunodeficiency virus 1 [He 2011]
- 0.000025 mM for 2,6-dimethylphenoxyacetyl-Phe-PSI(S,R,S)[OH]-Phe-2,6-dimethylphenoxyacetyl (IC50: 25 nM); Human immunodeficiency virus 1 [Tossi 2003]
- 0.000026 mM for indinavir (mutant V82A); Human immunodeficiency virus 1 [Mosebi 2008]
- 0.000028 mM for 2,6-dimethylphenoxyacetyl-Phe-PSI(S,S,S)[OH]-Phe-2,6-dimethylphenoxyacetyl (IC50: 28 nM); Human immunodeficiency virus 1 [Tossi 2003]
- 0.00003 mM for tipranavir (IC50 is 30 nM, interacts with residues Asp25 and Asp25', and Ile50 and Ile50'); Human immunodeficiency virus 1 [Specker 2006]
- 0.000032 mM for 3-(benzylthio)-5,6-dihydro-4-hydroxy-6-phenyl-6-((phenylthio)methyl)pyran-2-one (in 0.1 M MES, 0.2 M NaCl, 5 mM EDTA, pH 5.5, temperature not specified in the publication); Human immunodeficiency virus 1 [He 2011]
- 0.000037 mM for 4-hydroxy-6-phenyl-3-[[2-(propan-2-yl)phenyl]sulfanyl]-2H-pyran-2-one; Human immunodeficiency virus 1 [Deeb 2010]
- 0.000038 mM for (2S,2'S)-N,N'-[(2S,3R,4R,5S)-3,4-dihydroxy-1,6-diphenylhexane-2,5-diyl]bis(3-methyl-2-[[(naphthalen-1-yloxy)acetyl]amino]butanamide); Human immunodeficiency virus 1 [da Cunha 2009]
- 0.000038 mM for 1-[2-Hydroxy-4-(2-hydroxy-indan-1-ylcarbamoyl)-5-phenyl-pentyl]-piperazine-2-carboxylic acid tert-butylamide (IC50: 38 nM); Human immunodeficiency virus 1 [Vacca 1994]
- 0.000041 mM for pepstatin; Human immunodeficiency virus 1 [Waibel 2009]
- 0.000058 mM for 3-[1-(cyclopentylsulfanyl)-3-methylbutyl]-4-hydroxy-6-phenyl-2H-pyran-2-one; Human immunodeficiency virus 1 [Deeb 2010]
- 0.000059 mM for 3-(2-chlorophenylthio)-5,6-dihydro-4-hydroxy-6-((naphthalen-1-yloxy)methyl)-6-phenylpyran-2-one (in 0.1 M MES, 0.2 M NaCl, 5 mM EDTA, pH 5.5, temperature not specified in the publication); Human immunodeficiency virus 1 [He 2011]
- 0.00006 mM for 3-(benzylsulfanyl)-4-hydroxy-6-phenyl-6-(2-phenylethyl)-5,6-dihydro-2H-pyran-2-one; Human immunodeficiency virus 1 [Deeb 2010]
- 0.000061 mM for 3-(o-tolylthio)-5,6-dihydro-4-hydroxy-6-((naphthalen-2-yloxy)methyl)-6-phenylpyran-2-one (in 0.1 M MES, 0.2 M NaCl, 5 mM EDTA, pH 5.5, temperature not specified in the publication); Human immunodeficiency virus 1 [He 2011]
- 0.000064 mM for 3-(o-tolylthio)-5,6-dihydro-4-hydroxy-6-((naphthalen-1-yloxy)methyl)-6-phenylpyran-2-one (in 0.1 M MES, 0.2 M NaCl, 5 mM EDTA, pH 5.5, temperature not specified in the publication); Human immunodeficiency virus 1 [He 2011]
- 0.000065 mM for 3-(2,5-dimethylphenylthio)-5,6-dihydro-4-hydroxy-6-((naphthalen-2-yloxy)methyl)-6-phenylpyran-2-one (in 0.1 M MES, 0.2 M NaCl, 5 mM EDTA, pH 5.5, temperature not specified in the publication); Human immunodeficiency virus 1 [He 2011]
- 0.000069 mM for 3-[1-(cyclopentylsulfanyl)-2-cyclopropylethyl]-4-hydroxy-6-phenyl-2H-pyran-2-one; Human immunodeficiency virus 1 [Deeb 2010]
- 0.00007 mM for 3-(2-chlorophenylthio)-5,6-dihydro-4-hydroxy-6-phenyl-6-((phenylthio)methyl)pyran-2-one (in 0.1 M MES, 0.2 M NaCl, 5 mM EDTA, pH 5.5, temperature not specified in the publication); Human immunodeficiency virus 1 [He 2011]
- 0.000073 mM for 3-(benzylthio)-5,6-dihydro-4-hydroxy-6-((naphthalen-2-yloxy)methyl)-6-phenylpyran-2-one (in 0.1 M MES, 0.2 M NaCl, 5 mM EDTA, pH 5.5, temperature not specified in the publication); Human immunodeficiency virus 1 [He 2011]
- 0.000073 mM for 4-hydroxy-3-[(2-methylphenyl)sulfanyl]-6-phenyl-6-(2-phenylethyl)-5,6-dihydro-2H-pyran-2-one; Human immunodeficiency virus 1 [Deeb 2010]
- 0.00008 mM for 1-[2-Hydroxy-4-(2-hydroxy-indan-1-ylcarbamoyl)-5-phenyl-pentyl]-piperidine-2-carboxylic acid tert-butylamide (IC50: 80 nM); Human immunodeficiency virus 1 [Vacca 1994]
- 0.000084 mM for 3-[1-(benzylsulfanyl)-2-cyclopropylethyl]-4-hydroxy-6-phenyl-2H-pyran-2-one; Human immunodeficiency virus 1 [Deeb 2010]
- 0.000084 mM for 4-hydroxy-6-pentyl-6-phenyl-3-[(2-phenylethyl)sulfanyl]-5,6-dihydro-2H-pyran-2-one; Human immunodeficiency virus 1 [Deeb 2010]
- 0.000089 mM for 3-(2-chlorophenylthio)-5,6-dihydro-4-hydroxy-6-((naphthalen-2-yloxy)methyl)-6-phenylpyran-2-one (in 0.1 M MES, 0.2 M NaCl, 5 mM EDTA, pH 5.5, temperature not specified in the publication); Human immunodeficiency virus 1 [He 2011]
- 0.00009 mM for acetyl-pepstatin; Human immunodeficiency virus 1 [Lee 2008a, Lee 2008b, Lee 2010]
- 0.000096 mM for 4-hydroxy-6-(3-methylbutyl)-6-phenyl-3-[(2-phenylethyl)sulfanyl]-5,6-dihydro-2H-pyran-2-one; Human immunodeficiency virus 1 [Deeb 2010]
- 0.0001 mM for (2S,2'S)-N1,N1'-[(2S,3R,4R,5S)-3,4-dihydroxy-1,6-diphenylhexane-2,5-diyl]bis(2-[[(2S)-3-(tert-butylsulfonyl)-2-(naphthalen-1-ylmethyl)propanoyl]amino]butanediamide); Human immunodeficiency virus 1 [da Cunha 2009]
- 0.0001 mM for 3-(2-ethylphenylthio)-5,6-dihydro-4-hydroxy-6-((naphthalen-1-yloxy)methyl)-6-phenylpyran-2-one (in 0.1 M MES, 0.2 M NaCl, 5 mM EDTA, pH 5.5, temperature not specified in the publication); Human immunodeficiency virus 1 [He 2011]
- 0.000111 mM for [1-Benzyl-3-(3-benzyl-1-isothiochroman-4-yl-2-oxo-pyrrolidin-3-yl)-2-hydroxy-propyl]-carbamic acid tert-butyl ester (IC50: 111 nM); Human immunodeficiency virus 1 [Vacca 1994]
- 0.000126 mM for 3-(2,5-dimethylphenylthio)-5,6-dihydro-4-hydroxy-6-((naphthalen-1-yloxy)methyl)-6-phenylpyran-2-one (in 0.1 M MES, 0.2 M NaCl, 5 mM EDTA, pH 5.5, temperature not specified in the publication); Human immunodeficiency virus 1 [He 2011]
- 0.000126 mM for 5,6-dihydro-4-hydroxy-6-((naphthalen-2-yloxy)methyl)-6-phenyl-3-(phenylthio)pyran-2-one (in 0.1 M MES, 0.2 M NaCl, 5 mM EDTA, pH 5.5, temperature not specified in the publication); Human immunodeficiency virus 1 [He 2011]
- 0.000128 mM for 3-(benzylthio)-5,6-dihydro-4-hydroxy-6-((naphthalen-1-yloxy)methyl)-6-phenylpyran-2-one (in 0.1 M MES, 0.2 M NaCl, 5 mM EDTA, pH 5.5, temperature not specified in the publication); Human immunodeficiency virus 1 [He 2011]
- 0.00013 mM for (6R)-4-hydroxy-3-[[5-methyl-2-(propan-2-yl)phenyl]sulfanyl]-6-phenyl-6-(2-phenylethyl)-5,6-dihydro-2H-pyran-2-one; Human immunodeficiency virus 1 [Deeb 2010]
- 0.00013 mM for 4-hydroxy-6-phenyl-6-(2-phenylethyl)-3-(phenylsulfanyl)-5,6-dihydro-2H-pyran-2-one; Human immunodeficiency virus 1 [Deeb 2010]
- 0.000139 mM for (4R)-4-([[(2S,3R)-4-[[(4-aminophenyl)sulfonyl](2-methylpropyl)amino]-3-hydroxy-1-phenylbutan-2-yl]carbamoyl]oxy)-N-(4-methylphenyl)-L-prolinamide (pH and temperature not specified in the publication); Human immunodeficiency virus 1 [Gao 2011]
- 0.00014 mM for (2S,2'S)-N,N'-[(3S,4R,5R,6S)-4,5-dihydroxy-1,8-di(pyridin-4-yl)octane-3,6-diyl]bis(2-[[(2S)-3-(tert-butylsulfonyl)-2-(naphthalen-1-ylmethyl)propanoyl]amino]-3-methylbutanamide); Human immunodeficiency virus 1 [da Cunha 2009]
- 0.00015 mM for 3-[1-(cyclohexylsulfanyl)-2-cyclopropylethyl]-4-hydroxy-6-phenyl-2H-pyran-2-one; Human immunodeficiency virus 1 [Deeb 2010]
- 0.000159 mM for 5,6-dihydro-4-hydroxy-6-((naphthalen-1-yloxy)methyl)-6-phenyl-3-(phenylthio)pyran-2-one (in 0.1 M MES, 0.2 M NaCl, 5 mM EDTA, pH 5.5, temperature not specified in the publication); Human immunodeficiency virus 1 [He 2011]
- 0.00016 mM for (4-[4-hydroxy-2-oxo-3-[(2-phenylethyl)sulfanyl]-2H-pyran-6-yl]phenoxy)acetic acid; Human immunodeficiency virus 1 [Deeb 2010]
- 0.000196 mM for 3-(2,5-dimethylphenylthio)-5,6-dihydro-4-hydroxy-6-phenyl-6-((phenylthio)methyl)pyran-2-one (in 0.1 M MES, 0.2 M NaCl, 5 mM EDTA, pH 5.5, temperature not specified in the publication); Human immunodeficiency virus 1 [He 2011]
- 0.00021 mM for {1-[1-benzyl-3-(2-tert-butylcarbamoyl-pyrrolidin-1-yl)-2-methoxy-propylcarbamoyl]-2-carbamoyl-ethyl}-carbamic acid benzyl ester (IC50: 210 nM); Human immunodeficiency virus 1 [Vacca 1994]
- 0.00023 mM for 3-[cyclopentyl(cyclopentylsulfanyl)methyl]-4-hydroxy-6-phenyl-2H-pyran-2-one; Human immunodeficiency virus 1 [Deeb 2010]
- 0.000238 mM for 3-(2-ethylphenylthio)-5,6-dihydro-4-hydroxy-6-phenyl-6-((phenylthio)methyl)pyran-2-one (in 0.1 M MES, 0.2 M NaCl, 5 mM EDTA, pH 5.5, temperature not specified in the publication); Human immunodeficiency virus 1 [He 2011]
- 0.00024 mM for 3-(o-tolylthio)-5,6-dihydro-4-hydroxy-6-phenyl-6-((phenylthio)methyl)pyran-2-one (in 0.1 M MES, 0.2 M NaCl, 5 mM EDTA, pH 5.5, temperature not specified in the publication); Human immunodeficiency virus 1 [He 2011]
- 0.00024 mM for nelfinavir (mutant V82F/I84V); Human immunodeficiency virus 1 [Mosebi 2008]
- 0.00025 mM for ritonavir (mutant V82F/I84V); Human immunodeficiency virus 1 [Mosebi 2008]
- 0.000258 mM for 5,6-dihydro-4-hydroxy-6-phenyl-3-(phenylthio)-6-((phenylthio)methyl)pyran-2-one (in 0.1 M MES, 0.2 M NaCl, 5 mM EDTA, pH 5.5, temperature not specified in the publication); Human immunodeficiency virus 1 [He 2011]
- 0.00026 mM for 3-(benzylsulfanyl)-4-hydroxy-6,6-diphenyl-5,6-dihydro-2H-pyran-2-one; Human immunodeficiency virus 1 [Deeb 2010]
- 0.00026 mM for 3-[1-(benzylsulfanyl)-3-methylbutyl]-4-hydroxy-6-phenyl-2H-pyran-2-one; Human immunodeficiency virus 1 [Deeb 2010]
- 0.00034 mM for (2S,2'S)-N,N'-[(2S,3R,4R,5S)-3,4-dihydroxy-1,6-diphenylhexane-2,5-diyl]bis[2-[[(2S)-3-(tert-butylsulfonyl)-2-(naphthalen-1-ylmethyl)propanoyl]amino]-3-(1H-imidazol-4-yl)propanamide]; Human immunodeficiency virus 1 [da Cunha 2009]
- 0.00035 mM for 1-[2-Hydroxy-4-(2-hydroxy-indan-1-ylcarbamoyl)-5-phenyl-pentyl]-pyrrolidine-2-carboxylic acid tert-butylamide (IC50: 350 nM); Human immunodeficiency virus 1 [Vacca 1994]
- 0.00036 mM for (2S,2'S)-N,N'-[(3S,4R,5R,6S)-4,5-dihydroxy-1,8-diphenyloctane-3,6-diyl]bis(2-[[(2S)-3-(tert-butylsulfonyl)-2-(naphthalen-1-ylmethyl)propanoyl]amino]-3-methylbutanamide); Human immunodeficiency virus 1 [da Cunha 2009]
- 0.00041 mM for 4-hydroxy-3-[3-methyl-1-(phenylsulfanyl)butyl]-6-phenyl-2H-pyran-2-one; Human immunodeficiency virus 1 [Deeb 2010]
- 0.00042 mM for 4-hydroxy-3-[(2-methylphenyl)sulfanyl]-6-phenyl-2H-pyran-2-one; Human immunodeficiency virus 1 [Deeb 2010]
- 0.00048 mM for 3-[(benzylsulfanyl)(phenyl)methyl]-4-hydroxy-6-phenyl-2H-pyran-2-one; Human immunodeficiency virus 1 [Deeb 2010]
- 0.00052 mM for 4,7-dihydroxy-3-[4-(2-methoxyphenyl)butyl]-2H-chromen-2-one; Human immunodeficiency virus 1 [Deeb 2010]
- 0.00052 mM for 4-hydroxy-6-(4-hydroxyphenyl)-3-[(2-phenylethyl)sulfanyl]-2H-pyran-2-one; Human immunodeficiency virus 1 [Deeb 2010]
- 0.00075 mM for [1-(1-{1-benzyl-3-[2-(1-tert-butylcarbamoyl-2-methyl-butylcarbamoyl)-pyrrolidin-1-yl]-2-methoxy-propylcarbamoyl}-2-carbamoyl-ethylcarbamoyl)-3-methyl-butyl]-carbamic acid benzyl ester (IC50: 750 nM); Human immunodeficiency virus 1 [Vacca 1994]
- 0.00078 mM for 4-hydroxy-6-phenyl-3-[phenyl(phenylsulfanyl)methyl]-2H-pyran-2-one; Human immunodeficiency virus 1 [Deeb 2010]
- 0.001 mM for (3aR,7aR)-octahydro-1H-inden-4-yl [(2S,3R)-3-hydroxy-4-{[(4-methoxyphenyl)sulfonyl](2-methylpropyl)amino}-1-phenylbutan-2-yl]carbamate (IC50 above 0.001 mM, pH and temperature not specified in the publication); Human immunodeficiency virus 1 [Ghosh 2011]
- 0.001 mM for (4aS,7aR)-hexahydro-2H-furo[3,4-b]pyran-4-yl [(2S,3R)-3-hydroxy-4-{[(4-methoxyphenyl)sulfonyl](2-methylpropyl)amino}-1-phenylbutan-2-yl]carbamate (IC50 above 0.001 mM, pH and temperature not specified in the publication); Human immunodeficiency virus 1 [Ghosh 2011]
- 0.0013 mM for 4-hydroxy-6-phenyl-3-[(2-phenylethyl)sulfanyl]-2H-pyran-2-one; Human immunodeficiency virus 1 [Deeb 2010]
- 0.0015 mM for (R)-N1-((1R,2R)-3-((3S,4aS,8aS)-3-(tert-butylcarbamoyl)octahydroisoquinolin-2-(1H)-yl)-2-hydroxy-1-(4-phenylthiophen-2-yl)propyl)-2-(quinoline-2-carboxamido)succinamide; Human immunodeficiency virus 1 [Bonini 2010]
- 0.0015 mM for indinavir (mutant V82F/I84V); Human immunodeficiency virus 1 [Mosebi 2008]
- 0.0017 mM for 3-(benzylsulfanyl)-4-hydroxy-6-phenyl-2H-pyran-2-one; Human immunodeficiency virus 1 [Deeb 2010]
- 0.0017 mM for 4-hydroxy-3-[4-(2-methoxyphenyl)butyl]-2H-chromen-2-one; Human immunodeficiency virus 1 [Deeb 2010]
- 0.0019 mM for 4-hydroxy-7,8-dimethyl-3-(3-oxo-1-phenylbutyl)-2H-chromen-2-one; Human immunodeficiency virus 1 [Deeb 2010]
- 0.0021 mM for 4-hydroxy-6-phenyl-3-[(2-phenylethyl)sulfanyl]-5,6-dihydro-2H-pyran-2-one; Human immunodeficiency virus 1 [Deeb 2010]
- 0.0022 mM for rac-(3S,4S)-N-[4-([benzenesulfonyl-isobutyl-amino]-methyl)-pyrrolidin-3-ylmethyl]-N-benzyl-2-(2,6-dimethyl-phenoxy)-acetamide (IC50 is 0.0022 mM, binding structure analysis, modelling); Human immunodeficiency virus 1 [Specker 2006]
- 0.0023 mM for 4-hydroxy-3-(3-phenoxypropyl)-2H-chromen-2-one; Human immunodeficiency virus 1 [Deeb 2010]
- 0.0026 mM for 5-[(8Z)-pentadec-8-en-1-yl]benzene-1,3-diol; Human immunodeficiency virus 1 [Lee 2008a]
- 0.003 mM for 4-hydroxy-6-phenyl-3-(phenylsulfanyl)-2H-pyran-2-one; Human immunodeficiency virus 1 [Deeb 2010]
- 0.0033 mM for rac-(3S,4S)-N-[4-([4-amino-benzenesulfonyl-isobutyl-amino]-methyl)-pyrrolidin-3-ylmethyl]-N-benzyl-2-(2,6-dimethyl-phenoxy)-acetamide (IC50 is 0.0033 mM, binding structure analysis, modelling); Human immunodeficiency virus 1 [Specker 2006]
- 0.004 mM for (3S,4aS,8aS)-N-tert-butyl-2-((2R,3R)-2-hydroxy-3-(3-hydroxy-2-methylbenzamido)-3-(4-phenylthiophen-2-yl)propyl)decahydroisoquinoline-3-carboxamide; Human immunodeficiency virus 1 [Bonini 2010]
- 0.005 mM for (R)-N1-((2S,3R)-4-((3S,4aS,8aS)-3-(tert-butylcarbamoyl)octahydroisoquinolin-2(1H)-yl)-2-hydroxy-1-(thiophen-2-yl)propyl)-2-(quinoline-2-carboxamido)succinamide; Human immunodeficiency virus 1 [Bonini 2010]
- 0.005 mM for phenoxyacetyl-Phe-PSI(S,S,S)[OH]-Phe-phenoxyacetyl (IC50: 0.005 mM); Human immunodeficiency virus 1 [Tossi 2003]
- 0.0051 mM for 4-hydroxy-6-phenyl-3-[(2-phenylethyl)sulfanyl]-6-propyl-5,6-dihydro-2H-pyran-2-one; Human immunodeficiency virus 1 [Deeb 2010]
- 0.0056 mM for saururin B; Human immunodeficiency virus 1 [Lee 2010]
- 0.0058 mM for 5-tridecylbenzene-1,3-diol; Human immunodeficiency virus 1 [Lee 2008a]
- 0.0069 mM for 2-(4-chlorophenyl)-7-hydroxyquinoline-4-carboxylic acid; Human immunodeficiency virus 1 [Deeb 2010]
- 0.007 mM for 2-hydroxyphenoxyacetyl-Phe-PSI(S,S,S)[OH]-Phe-2-hydroxyphenoxyacetyl (IC50: 0.007 mM); Human immunodeficiency virus 1 [Tossi 2003]
- 0.0081 mM for 2-(2,5-dichlorobenzoyl)-4,5-dihydroxybenzoic acid; Human immunodeficiency virus 1 [Deeb 2010]
- 0.0089 mM for ursolic acid; Human immunodeficiency virus 1 [Lee 2008b]
- 0.009 mM for 2-hydroxyphenoxyacetyl-Phe-PSI(S,R,S)[OH]-Phe-2-hydroxyphenoxyacetyl (IC50: 0.009 mM); Human immunodeficiency virus 1 [Tossi 2003]
- 0.0101 mM for (4R)-4-([[(2S,3R)-4-[[(4-aminophenyl)sulfonyl](2-methylpropyl)amino]-3-hydroxy-1-phenylbutan-2-yl]carbamoyl]oxy)-N-(3,4,5-trimethoxyphenyl)-L-prolinamide (pH and temperature not specified in the publication); Human immunodeficiency virus 1 [Gao 2011]
- 0.0101 mM for (4R)-4-([[(2S,3R)-4-[[(4-aminophenyl)sulfonyl](2-methylpropyl)amino]-3-hydroxy-1-phenylbutan-2-yl]carbamoyl]oxy)-N-tert-butyl-L-prolinamide (pH and temperature not specified in the publication); Human immunodeficiency virus 1 [Gao 2011]
- 0.0102 mM for 2-hydroxy-6-pentadecylbenzoic acid; Human immunodeficiency virus 1 [Lee 2008a]
- 0.0106 mM for methyl 4-[([6-[([4-[(tert-butoxycarbonyl)amino]thiophen-2-yl]carbonyl)amino]-1,3-benzoxazol-2-yl]carbonyl)amino]thiophene-2-carboxylate (L24I/M46I/F53L/L63P/V77I/V82A mutant protein); Human immunodeficiency virus 1 [Chang 2010]
- 0.0108 mM for 2-O-acetyldryopteric acid B; Human immunodeficiency virus 1 [Lee 2008b]
- 0.0118 mM for (4R)-4-([[(2S,3R)-4-[[(4-aminophenyl)sulfonyl](2-methylpropyl)amino]-3-hydroxy-1-phenylbutan-2-yl]carbamoyl]oxy)-N-(2,5-dimethoxyphenyl)-L-prolinamide (pH and temperature not specified in the publication); Human immunodeficiency virus 1 [Gao 2011]
- 0.0121 mM for rac-(3S,4S)-N-benzyl-2-(2,6-dimethyl-phenoxy)-N-4-[[(isobutyl-(toluene-4-sulfonyl)-amino)-methyl]-pyrrolidin-3-ylmethyl]-acetamide (IC50 is 0.0121 mM, binding structure analysis, modelling); Human immunodeficiency virus 1 [Specker 2006]
- 0.013 mM for (4R)-4-([[(2S,3R)-4-[[(4-aminophenyl)sulfonyl](2-methylpropyl)amino]-3-hydroxy-1-phenylbutan-2-yl]carbamoyl]oxy)-N-(2-methoxyphenyl)-L-prolinamide (pH and temperature not specified in the publication); Human immunodeficiency virus 1 [Gao 2011]
- 0.0148 mM for (4R)-4-([[(2S,3R)-4-[[(4-aminophenyl)sulfonyl](2-methylpropyl)amino]-3-hydroxy-1-phenylbutan-2-yl]carbamoyl]oxy)-N-phenyl-L-prolinamide (pH and temperature not specified in the publication); Human immunodeficiency virus 1 [Gao 2011]
- 0.0152 mM for (4R)-4-([[(2S,3R)-4-[[(4-aminophenyl)sulfonyl](2-methylpropyl)amino]-3-hydroxy-1-phenylbutan-2-yl]carbamoyl]oxy)-N-(3-methoxyphenyl)-L-prolinamide (pH and temperature not specified in the publication); Human immunodeficiency virus 1 [Gao 2011]
- 0.0166 mM for (4R)-4-([[(2S,3R)-4-[[(4-aminophenyl)sulfonyl](2-methylpropyl)amino]-3-hydroxy-1-phenylbutan-2-yl]carbamoyl]oxy)-L-prolinamide (pH and temperature not specified in the publication); Human immunodeficiency virus 1 [Gao 2011]
- 0.017 mM for 2-O-acetyldryopteric acid A; Human immunodeficiency virus 1 [Lee 2008b]
- 0.017 mM for phenoxyacetyl-Phe-PSI(S,R,S)[OH]-Phe-phenoxyacetyl (IC50: 0.017 mM); Human immunodeficiency virus 1 [Tossi 2003]
- 0.0172 mM for methyl 4-[([6-[([4-[(tert-butoxycarbonyl)amino]thiophen-2-yl]carbonyl)amino]-1,3-benzoxazol-2-yl]carbonyl)amino]thiophene-2-carboxylate (wild-type protein); Human immunodeficiency virus 1 [Chang 2010]
- 0.0178 mM for 2-[(10Z)-heptadec-10-en-1-yl]-6-hydroxybenzoic acid; Human immunodeficiency virus 1 [Lee 2008a]
- 0.018 mM for 4-hydroxy-3-(3-oxo-1-phenylbutyl)-2H-chromen-2-one; Human immunodeficiency virus 1 [Deeb 2010]
- 0.019 mM for 2'-([4-[3-(4-bromophenyl)propanoyl]phenyl]acetyl)biphenyl-2-carboxylic acid; Human immunodeficiency virus 1 [Deeb 2010]
- 0.019 mM for 4-acetylphenoxyacetyl-Phe-PSI(S,S,S)[OH]-Phe-4-acetylphenoxyacetyl (IC50: 0.019 mM); Human immunodeficiency virus 1 [Tossi 2003]
- 0.0198 mM for (3S,4S)-3-((benzyl[(2-bromo-4,5-dimethoxyphenyl)carbonyl]amino)methyl)-4-(([2-(2,4-dichlorophenyl)ethyl](4-phenylbutanoyl)amino)methyl)pyrrolidinium (IC50 is 0.0198 mM, binding structure analysis, modelling); Human immunodeficiency virus 1 [Specker 2006]
- 0.02 mM for (3R,4aR,8aR)-N-tert-butyl-2-[(R)-2-hydroxy-3-(N-isobutyl-4-aminophenylsulfonamido)propyl]decahydroisoquinoline-3-carboxamide; Human immunodeficiency virus 1 [Zhou 2008]
- 0.0221 mM for (3S,4S)-3-((benzyl[(2-bromo-4,5-dimethoxyphenyl)carbonyl]amino)methyl)-4-(([2-(2,4-dichlorophenyl)ethyl][3-(1,3-dioxo-1,3-dihydro-2H-isoindol-2-yl)propanoyl]amino)methyl)pyrrolidinium (IC50 is 0.0221 mM, binding structure analysis, modelling); Human immunodeficiency virus 1 [Specker 2006]
- 0.023 mM for 4-acetylphenoxyacetyl-Phe-PSI(S,R,S)[OH]-Phe-4-acetylphenoxyacetyl (IC50: 0.023 mM); Human immunodeficiency virus 1 [Tossi 2003]
- 0.0249 mM for 2-hydroxy-6-[(8Z)-pentadec-8-en-1-yl]benzoic acid; Human immunodeficiency virus 1 [Lee 2008a]
- 0.025 mM for (1S)-1-[1-[(1S)-1-[1-[(1S)-1-[1-[(1S)-1-(1-[(2S)-1-[(2-ammonioethyl)amino]-1-oxo-3-phenylpropan-2-yl]-1H-1,2,3-triazol-4-yl)-2-phenylethyl]-1H-1,2,3-triazol-4-yl]-2-phenylethyl]-1H-1,2,3-triazol-4-yl]-2-phenylethyl]-1H-1,2,3-triazol-4-yl]-2-phenylethanamine; Human immunodeficiency virus 1 [Jochim 2009]
- 0.026 mM for 4-hydroxy-3-[3-(phenylsulfanyl)propyl]-2H-chromen-2-one; Human immunodeficiency virus 1 [Deeb 2010]
- 0.0265 mM for dryopteric acid A; Human immunodeficiency virus 1 [Lee 2008b]
- 0.029 mM for (1S)-2-phenyl-1-[1-[(1S)-2-phenyl-1-[1-[(1S)-2-phenyl-1-[1-[(1S)-2-phenyl-1-[1-[(1R)-1-phenylethyl]-1H-1,2,3-triazol-4-yl]ethyl]-1H-1,2,3-triazol-4-yl]ethyl]-1H-1,2,3-triazol-4-yl]ethyl]-1H-1,2,3-triazol-4-yl]ethanamine; Human immunodeficiency virus 1 [Jochim 2009]
- 0.029 mM for 2-(3,4-dihydroxy-5-oxo-2,5-dihydrofuran-2-yl)-2-hydroxyethyl 5-cyclohexylpentanoate; Human immunodeficiency virus 1 [Deeb 2010]
- 0.029 mM for 5-(3-chlorobenzyl)-1,2-dihydro-3H-pyrazol-3-one; Human immunodeficiency virus 1 [Deeb 2010]

Enzyme: EC 3.4.23.16: HIV-1 retropepsin.

References:
[Vacca 1994] Vacca, J.P. Design of tight-binding inhibitors (1994), Methods Enzymol., 241, 311-334.
[Tossi 2003] Tossi, A.; Benedetti, F.; Norbedo, S.; Skrbec, D.; Berti, F.; Romeo, D. Small hydroxyethylene-based peptidomimetics inhibiting both HIV-1 and C. albicans aspartic proteases (2003), Bioorg. Med. Chem., 11, 4719-4727.
[Specker 2006] Specker, E.; Boettcher, J.; Brass, S.; Heine, A.; Lilie, H.; Schoop, A.; Mueller, G.; Griebenow, N.; Klebe, G. Unexpected novel binding mode of pyrrolidine-based aspartyl protease inhibitors: design, synthesis and crystal structure in complex with HIV protease (2006), ChemMedChem, 1, 106-117.
[Lee 2008a] Lee, J.S.; Hattori, M.; Kim, J. Inhibition of HIV-1 protease and RNase H of HIV-1 reverse transcriptase activities by long chain phenols from the sarcotestas of Ginkgo biloba (2008), Planta Med., 74, 532-534.
[Zhou 2008] Zhou, L.; Yang, Q.; Wang, Y.; Hu, Y.; Luo, X.; Bai, D.; Li, S. Synthesis and biological evaluation of novel isopropanolamine derivatives as non-peptide human immunodeficiency virus protease inhibitors (2008), Chem. Pharm. Bull., 56, 1147-1152.
[Lee 2008b] Lee, J.S.; Miyashiro, H.; Nakamura, N.; Hattori, M. Two new triterpenes from the rhizome of Dryopteris crassirhizoma, and inhibitory activities of its constituents on human immunodeficiency virus-1 protease (2008), Chem. Pharm. Bull., 56, 711-714.
[Mosebi 2008] Mosebi, S.; Morris, L.; Dirr, H.W.; Sayed, Y. Active-site mutations in the South african human immunodeficiency virus type 1 subtype C protease have a significant impact on clinical inhibitor binding: kinetic and thermodynamic study (2008), J. Virol., 82, 11476-11479.
[Lee 2010] Lee, J.; Huh, M.S.; Kim, Y.C.; Hattori, M.; Otake, T. Lignan, sesquilignans and dilignans, novel HIV-1 protease and cytopathic effect inhibitors purified from the rhizomes of Saururus chinensis (2010), Antiviral Res., 85, 425-428.
[Chang 2010] Chang, M.W.; Giffin, M.J.; Muller, R.; Savage, J.; Lin, Y.C.; Hong, S.; Jin, W.; Whitby, L.R.; Elder, J.H.; Boger, D.L.; Torbett, B.E. Identification of broad-based HIV-1 protease inhibitors from combinatorial libraries (2010), Biochem. J., 429, 527-532.
[Jochim 2009] Jochim, A.L.; Miller, S.E.; Angelo, N.G.; Arora, P.S. Evaluation of triazolamers as active site inhibitors of HIV-1 protease (2009), Bioorg. Med. Chem. Lett., 19, 6023-6026.
[Waibel 2009] Waibel, M.; Pitrat, D.; Hasserodt, J. On the inhibition of HIV-1 protease by hydrazino-ureas displaying the N-->C=O interaction (2009), Bioorg. Med. Chem., 17, 3671-3679.
[Deeb 2010] Deeb, O.; Goodarzi, M. Exploring QSARs for inhibitory activity of non-peptide HIV-1 protease inhibitors by GA-PLS and GA-SVM (2010), Chem. Biol. Drug Des., 75, 506-514.
[da Cunha 2009] da Cunha, E.F.; Sippl, W.; de Castro Ramalho, T.; Ceva Antunes, O.A.; de Alencastro, R.B.; Albuquerque, M.G. 3D-QSAR CoMFA/CoMSIA models based on theoretical active conformers of HOE/BAY-793 analogs derived from HIV-1 protease inhibitor complexes (2009), Eur. J. Med. Chem., 44, 4344-4352.
[Torbeev 2009] Torbeev, V.Y.; Raghuraman, H.; Mandal, K.; Senapati, S.; Perozo, E.; Kent, S.B. Dynamics of "flap" structures in three HIV-1 protease/inhibitor complexes probed by total chemical synthesis and pulse-EPR spectroscopy (2009), J. Am. Chem. Soc., 131, 884-885.
[Bonini 2010] Bonini, C.; Chiummiento, L.; De Bonis, M.; Di Blasio, N.; Funicello, M.; Lupattelli, P.; Pandolfo, R.; Tramutola, F.; Berti, F. Synthesis of new thienyl ring containing HIV-1 protease inhibitors: promising preliminary pharmacological evaluation against recombinant HIV-1 proteases (2010), J. Med. Chem., 53, 1451-1457.
[Vathipadiekal 2010] Vathipadiekal, V.; Umasankar, P.K.; Patole, M.S.; Rao, M. Molecular cloning, over expression, and activity studies of a peptidic HIV-1 protease inhibitor: designed synthetic gene to functional recombinant peptide (2010), Peptides, 31, 16-21.
[Gao 2011] Gao, B.L.; Zhang, C.M.; Yin, Y.Z.; Tang, L.Q.; Liu, Z.P. Design and synthesis of potent HIV-1 protease inhibitors incorporating hydroxyprolinamides as novel P2 ligands (2011), Bioorg. Med. Chem. Lett., 21, 3730-3733.
[Ali 2010] Ali, A.; Reddy, G.S.; Nalam, M.N.; Anjum, S.G.; Cao, H.; Schiffer, C.A.; Rana, T.M. Structure-based design, synthesis, and structure-activity relationship studies of HIV-1 protease inhibitors incorporating phenyloxazolidinones (2010), J. Med. Chem., 53, 7699-7708.
[Ghosh 2011] Ghosh, A.K.; Chapsal, B.D.; Baldridge, A.; Steffey, M.P.; Walters, D.E.; Koh, Y.; Amano, M.; Mitsuya, H. Design and synthesis of potent HIV-1 protease inhibitors incorporating hexahydrofuropyranol-derived high affinity P2 ligands: structure-activity studies and biological evaluation (2011), J. Med. Chem., 54, 622-634.
[He 2011] He, M.; Yang, N.; Sun, C.; Yao, X.; Yang, M. Modification and biological evaluation of novel 4-hydroxy-pyrone derivatives as non-peptidic HIV-1 protease inhibitors (2011), Med. Chem. Res., 20, 200-209.